Relations of Homo sapiens LINC02703 in Comparative Toxicogenomics Database, through Pathway Commons

LINC02703 is affected by silicon dioxide [PMID 34973136].